Intratumoral synthesis of E2 and its inactivation by sulfate conjugation from circulating steroid hormone precursors in cancer cells
Clinical significance of the estrogen-modifying enzymes steroid sulfatase and estrogen sulfotransferase in epithelial ovarian cancer. Felicitas Mungenast, et al. Oncol Lett. 2017 Jun;13(6):4047-4054. PMC5452883, F1

Intratumoral synthesis of E2 and its inactivation by sulfate conjugation from circulating steroid hormone precursors in cancer cells. E2 is synthesized from E1S in the sulfatase pathway, and from DHEA-S in the aromatase pathway. E1S and DHEA-S are taken up from the circulation by transporters, such as those from the OATP family encoded by SCLO. In the sulfatase pathway, HSD-17β1 generates E2 from E1S, while E1 and E2 are inactivated by sulfonation by SULT1E1. Sulfonated estrogens do not bind to the ERα or ERβ. Aromatase generates E2 from androgenic precursors via the aromatase pathway. E2, 17β-estradiol; -S, sulfate; E1, estrone; STS, steroid sulfatase; SULT1E1, estrogen sulfotransferase; ER, estrogen receptor; DHEA, dehydroepiandrosterone sulfate; HSD-17β, 17β-hydroxysteroid dehydrogenase; OATP, organic anion transporting polypeptides; SLCO, solute carrier for organic anions.

Text mining of the figure suggests these Homo sapiens genes: SULT1E1, HSD17B2, HSD17B1, STS
